Candidate Homo sapiens genes, from OCR of the figure and alias matching: UCA1, MIR2052HG, EZH2, MTOR, CTNNB1, LMTK3, ESR1, DUSP7, ZEB1

Caption: Schematic representation of the functions of UCA1, lincRNA-ROR, and lncRNA MIR2052HG in the tamoxifen resistance of breast cancer. (A) UCA1 promotes the tamoxifen resistance by several mechanisms. UCA1 activates mTOR, Wnt/β-catenin, and PI3K/AKT signaling pathways to enhance tamoxifen resistance. In addition, UCA1 binds to EZH2 and epigenetically suppresses p21 expression. Moreover, UCA1 sponges miR-18 to upregulate HIF1α expression. Since HIF1α induces UCA1 expression, UCA1 and HIF1α form a feedback regulatory loop to strengthen tamoxifen resistance. (B) LincRNA-ROR enhances tamoxifen resistance by inhibiting autophagy. Moreover, lincRNA-ROR induces the degradation of an ERK-specific phosphatase, DUSP7, resulting in ERα activation mediated by the MAPK/ERK signaling pathway. LincRNA-ROR also acts as a competing endogenous RNA (ceRNA), which sponges miR-205-5p to upregulate the expression of EMT-related genes ZEB1/2 and contributes to tamoxifen resistance. (C) MIR2052HG increases the expression of LMTK3. LMTK3 suppresses the activity of PKC, which increases the expression of ESR1 mRNA and ERα protein through the inactivation of AKT and MEK/ERK/RSK1 signaling pathway, respectively. UCA1: urothelial cancer associated 1; lincRNA-ROR: large intergenic noncoding RNA-regulator of reprogramming; MIR2052HG: miR2052 host gene; mTOR: mammalian target of rapamycin; PI3K: phosphoinositide 3-kinase; EZH2: enhancer of zeste homolog 2; HIF1α: hypoxia-inducible factor 1α; DUSP7: dual specificity phosphatase 7; MAPK/ERK: mitogen-activated protein kinase (MAPK)/extracellular signal-regulated kinase (ERK); ZEB1/2: zinc finger E-box binding homeobox 1/2; LMTK3: lemur tyrosine kinase 3; PKC: protein kinase C; ESR1: estrogen receptor 1; MEK: MAPK/ERK kinase; RSK1: ribosomal S6 kinase 1.
Paper: Long Noncoding RNAs Involved in the Endocrine Therapy Resistance of Breast Cancer. Toshihiko Takeiwa, et al. Cancers (Basel). 2020 Jun;12(6):1424. PMC7353012, Figure 3
Pathway figure: Functions of UCA1, lincRNA-ROR, and lncRNA MIR2052HG in the tamoxifen resistance of breast cancer
